Illustrates a diagrammatic representation of the intracellular signaling pathways activated by SARS-CoV-2 infection
The Role of the Nuclear Factor-Kappa B (NF-κB) Pathway in SARS-CoV-2 Infection. Periyanaina Kesika, et al. Pathogens. 2024 Feb;13(2). PMC10892479, F5

Illustrates a diagrammatic representation of the intracellular signaling pathways activated by SARS-CoV-2 infection. Specific drugs targeting these pathways are repurposed to regulate the excessive release of cytokines induced by the viral infection. CCL3: Chemokine (C-C motif) ligand 3; G-CSF: Granulocyte-colony stimulating factor; GM-CSF: Granulocyte macrophage-colony stimulating factor; IκB: Inhibitor of nuclear factor-κB; JAK: Janus kinase; IL: Interleukin; IP-10: Interferon-γ-induced protein-10; MCP-1: Monocyte chemoattractant protein-1; MyD88: Myeloid differentiation primary response gene 88; NF-κB: Nuclear factor-κB; S1P: Sphingosine-1-phosphate; S1PR1: Sphingosine-1-phosphate receptor 1; STAT: Signal transducer and activator of transcription; TNFα: Tumor necrosis factor α; TLR: Tol-like receptor; TRIF: TIR-domain-containing adapter-inducing IFN-β. (Adapted and updated with permission from Catanzaro et al. [161])

Possible Homo sapiens genes, matched automatically to the figure's text: TLR3, TLR7, TLR8, MYD88, CCL3
